A lipid-related gene of Arabidopsis thaliana (LIPID MAPS Proteome Database).

GO function: hydro-lyase activity (IEA)
GO process: fatty acid biosynthetic process (IEA)
GO component: cell wall (IDA); chloroplast (IDA); chloroplast envelope (IDA); chloroplast thylakoid (IDA); membrane (IDA)
Domains: FabA_FabZ; FabZ; HotDog domain

The entry described above is AT5G10160, putative 3-hydroxyacyl-[acyl-carrier-protein] dehydratase (Arabidopsis thaliana).